Pathway figure: mTOR signaling pathway regulated by PLB in DU145 cells.Notes: DU145 cells were treated with 5 μM PLB for 24 hours and the protein samples were subject to quantitative proteomic analysis
Paper: Plumbagin elicits differential proteomic responses mainly involving cell cycle, apoptosis, autophagy, and epithelial-to-mesenchymal transition pathways in human prostate cancer PC-3 and DU145 cells. Jia-Xuan Qiu, et al. Drug Des Devel Ther. 2015;9:349-417. PMC4294653, Figure 13
Candidate Homo sapiens genes, from OCR of the figure and alias matching: INSR, IRS1, RICTOR, EIF4B, EIF4E, ELF3, ULK1, ATG13, HIF1A, RPS6

Caption: mTOR signaling pathway regulated by PLB in DU145 cells.Notes: DU145 cells were treated with 5 μM PLB for 24 hours and the protein samples were subject to quantitative proteomic analysis. Red indicates an upregulation; green indicates a downregulation. The intensity of green and red molecule colors indicates the degree of down- or upregulation, respectively. Solid arrows indicate direct interaction and dashed arrows indicate indirect interaction.Abbreviation: PLB, plumbagin.
